The Arsenite-Antimonite (ArsB) Efflux Family (TC 2.A.45)
========================================================

Transporter Classification Database family. Class 2: Electrochemical Potential-driven Transporters; subclass 2.A: Porters (uniporters, symporters, antiporters). Superfamily: IT Superfamily. 13 transport systems.

2.A.45.1.1  Arsenical resistance efflux pump (exports As(III) and Sb(III) probably as polymers of the hydroxides using an H+ antiport mechanism) (Meng et al., 2004)Bacteria; eukaryotes; archaea ArsB of Staphylococcus aureus
  Substrates: hydron
  Protein: arsB (P30329) - Arsenical pump membrane protein - Staphylococcus aureus - 11 TMS - Cell membrane / Multi-pass membrane protein
  PMIDs: 1534328
  Pfam: PF02040

2.A.45.1.2  Arsenic transporter, ArsB, of 422 aas and 11 TMSs.
  Example: ArsB of Campylobacter coli
  Substrates: arsenate(3-), arsenite(3-)
  Protein: WP_078436298.1 - arsenic transporter - Campylobacter coli - 11 TMS

2.A.45.2.1  P-protein; possible tyrosine transporter (also called "melanocyte-specific transporter", "oculocutaneous albinism-related protein (Oca2)" and "pink-eyed dilution gene product"). It has been reported to exhibit chloride-selective anion channel activity and to be required for melanin production, possibly by controling melanosome pH (Bellono et al. 2014). Its function has been reviewed (Wiriyasermkul et al. 2020).
  Example: P-protein of Homo sapiens [Animals]
  Substrates: anion, tyrosine
  Protein: OCA2 (Q04671) - P protein - Homo sapiens (Human) - 14 TMS - Melanosome membrane / Multi-pass membrane protein
  OMIM: 203200, 227220, 611409
  PMIDs: 8421497, 7601462, 15489334, 1509264, 11310796, 11601658, 15262401, 10094567, 7874125, 7762554, 9259203, 10671067, 10987646, 10649493, 12163334, 12876664, 12727022, 12713581, 15889046, 17236130, 16959974, 17952075, 17385796, 18252221, 18252222, 18172690
  Pfam: PF03600

2.A.45.2.2  Uncharacterized transporter Mb2703ActinobacteriaMb2703 of Mycobacterium bovis
  Protein: BQ2027_MB2703 (P0A607) - Uncharacterized transporter Mb2703 - Mycobacterium bovis (strain ATCC BAA-935 / AF2122/97) - 11 TMS - Cell membrane / Multi-pass membrane protein
  PMIDs: 12788972
  Pfam: PF03600

2.A.45.2.3  Putative ion transporter in magnetosome membranes of magentotactic bacteria, MamN of 437 aas and 10 TMSs (Murat et al. 2010). Uebe and Schüler 2016 considered that MamN might be a proton exporter that releases H+ from the magentosome matrix to the cytosol.
  Example: MamN of Magnetospirillum gryphiswaldense [Bacteria]
  Substrates: iron(3+)
  Protein: mamN (Q6NE56) - Magnetosome protein MamN - Magnetospirillum gryphiswaldense (strain DSM 6361 / JCM 21280 / NBRC 15271 / MSR-1) - 10 TMS

2.A.45.2.4  The plasma membrane silicon (silicate) efflux pump, Low Silicon 2, Lsi2 (localized to the proximal side of the cell, whereas the silicon uptake system, Lsi1 (TC# 1.A.8.12.2) is localized to the distal side of the same cells) (Ma et al., 2007a, b). It has 472 aas and 10 TMSs in a 5 + 5 TMS arrangement.
  Example: Lsi2 of Oryza sativa (Q10SY9) [Plants]
  Substrates: silicate(4-)
  Protein: LSI2 (Q10SY9) - Silicon efflux transporter LSI2 - Oryza sativa subsp. japonica (Rice) - 10 TMS - Plastid / Multi-pass membrane protein
  PMIDs: 16109971, 17625566, 15685292, 16381971
  Pfam: PF03600

2.A.45.2.5  Inner membrane protein YbiRBacteriaYBIR of Escherichia coli K-12
  Protein: ybiR (P75788) - Inner membrane protein YbiR - Escherichia coli (strain K12) - 10 TMS - Cell inner membrane / Multi-pass membrane protein
  PMIDs: 8905232, 9278503, 16738553, 15919996
  Pfam: PF03600

2.A.45.2.6  Putative plasma membrane low silicon efflux pump, Lsi2, of 393 aas and 12 TMSs.
  Example: Lsi2 of Bifidobacterium asteroides
  Substrates: silicon atom
  Protein: K4IPL7 - Transporter, probably The plasma membrane silicon (Silicate) efflux pump, Low Silicon 2, Lsi2 - Bifidobacterium asteroides (strain PRL2011) - 12 TMS

2.A.45.2.7  Citrate transporter, OsCT1 of 567 aas and 12 TMSs in a 3 + 1 + 1 + 1 + 3 + 1 + 1 + 1 TMS arrangement. It differs from previously known plant citrate transporters and is structurally close to rice silicon transporters (Panchal et al. 2023). OsCT1 carries a bacterial citrate-metal transporter domain, CitMHS. and showed citrate efflux activity when expressed in Xenopus laevis oocytes, being localized to the cell plasma membrane. It is highly expressed in the shoots and reproductive tissues of rice, and its promoter activity was visible in cells surrounding the vasculature. The OsCT1 knockout (KO) lines showed a reduced citrate content in the shoots and the root exudates, whereas the overexpression (OE) line showed higher citrate exudation from their roots. Further, the KO and OE lines showed variations in the manganese (Mn) distribution as expected if citrate and Mn2+ were co-transported.
  Example: OsCT1 of Oryza sativa Japonica Group (Japanese rice)
  Substrates: manganese(2+), citrate salt
  Protein: XP_015614851.1 - silicon efflux transporter LSI2-like - Oryza sativa Japonica Group - 11 TMS

2.A.45.2.8  Arsenite long-distance transporter from arsenic hyperaccumulator fern Pteris vittata of 578 aas and 9 to 11 TMSs in a 4 or 5 + 5 or 6 TMS arrangement.
  Substrates: arsenite(3-)
  Protein: UYL04267.1 - AsE1 - Pteris vittata - 9 TMS

2.A.45.2.9  
  Substrates: silicic acid
  Protein: LSI3 (Q9AV23) - Silicon efflux transporter LSI3 - Oryza sativa subsp. japonica (Rice)

2.A.45.3.1  Putative transporter of 461 aas and 14 TMSs in a 3 + 3 + 1 + 3 + 3 + 1 TMS arrangement.
  Example: Putative transporter of Bacillus cereus (gi 30021968) [Bacteria]
  Protein: Q819S9 - Putative Transporter - Bacillus cereus (strain ATCC 14579 / DSM 31) - 14 TMS - Membrane / Multi-pass membrane protein
  PMIDs: 12721630

2.A.45.3.2  Uncharaterized protein of 570 aas and 14 TMSs in a 7 + 7 arrangement.
  Example: UP of Nocardioides sp.
  Protein: A1SPN6 - Uncharacterized protein - Nocardioides sp. (strain BAA-499 / JS614) - 14 TMS